Organism: Bos taurus
Type: enzyme
General function: Involved in hyaluronic acid binding

## Associated metabolites
Hyaluronic acid; Hyaluronan

Protein: CD44 molecule (Indian blood group) (gene CD44, UniProt Q0VD03, BMDBP02233)